Reaction: H2O + 4-Methylumbelliferone sulfate <-> Sulfate + 4-Methylumbelliferone (SABIO-RK)
MetaNetX Reaction: MNXR131181

Homo sapiens: arylsulfatase (EC 3.1.6.1), ARSG (Q96EG1). Source: Arylsulfatase G, a novel lysosomal sulfatase (PMID 18283100).
  H2O + 4-Methylumbelliferone sulfate => Sulfate + 4-Methylumbelliferone; recombinant; pH 5.6, 37 °C; Vmax 3.333e-06 to 6.667e-06 katal g^-1, concentration(4-Methylumbelliferone sulfate) 0 to 0.01 M, Km(4-Methylumbelliferone sulfate) 0.005 to 0.015 M